Amino sugar and nucleotide sugar metabolism in Kluyveromyces lactis NRRL Y-1140
Subsystem of OptFlux repository model iOD907, a genome-scale metabolic model of Kluyveromyces lactis NRRL Y-1140. It holds 9 reactions and 12 genes.

1. R01961 C3 (ATP+D-Glucosamine=>ADP+D-Glucosamine6-phosphate) (00844), EC 2.7.1.1, 2.7.1.8
   C00329 D-Glucosamine + C00002 ATP -> C00352_D-Glucosamine 6-phosphate_C6H14NO8P + C00008 ADP  (cytoplasmic)
   Genes: RAG5_KLLA0D11352g
   KEGG R01961

2. R00765 C3 (D-Glucosamine6-phosphate+H2O<=>D-Fructose6-phosphate+NH3) (00013), EC 3.5.99.6
   C00001 H2O + C00352_D-Glucosamine 6-phosphate_C6H14NO8P <-> C00085_D-Fructose 6-phosphate_C6H13O9P + C00014 NH3  (cytoplasmic)
   KEGG R00765

3. R02058 C3 (Acetyl-CoA+D-Glucosamine6-phosphate=>CoA+N-Acetyl-D-glucosamine6-phosphate) (01102), EC 2.3.1.4
   C00352_D-Glucosamine 6-phosphate_C6H14NO8P + C00024 Acetyl-CoA -> C00357_N-Acetyl-D-glucosamine 6-phosphate_C8H16NO9P + C00010 CoA  (cytoplasmic)
   Genes: GNA1_KLULA_KLLA0D07700g
   KEGG R02058

4. R08193 C3 (N-Acetyl-D-glucosamine6-phosphate<=>N-Acetyl-alpha-D-glucosamine1-phosphate) (01328), EC 5.4.2.3
   C00357_N-Acetyl-D-glucosamine 6-phosphate_C8H16NO9P <-> C04501_N-Acetyl-alpha-D-glucosamine 1-phosphate_C8H16NO9P  (cytoplasmic)
   Genes: PCM1_KLULA_KLLA0D00858g
   KEGG R08193

5. R00416 C3 (UTP+N-Acetyl-alpha-D-glucosamine1-phosphate=>Diphosphate+UDP-N-acetyl-alpha-D-glucosamine) (00685), EC 2.7.7.23
   C00075 UTP + C04501_N-Acetyl-alpha-D-glucosamine 1-phosphate_C8H16NO9P -> C00013 Diphosphate + C00043 UDP-N-acetyl-alpha-D-glucosamine  (cytoplasmic)
   Genes: UAP1_KLULA_KLLA0E01673g
   KEGG R00416

6. R00418 C3 (UDP-N-acetyl-alpha-D-glucosamine<=>UDP-N-acetyl-D-galactosamine) (00652), EC 5.1.3.2, 5.1.3.7
   C00043 UDP-N-acetyl-alpha-D-glucosamine <-> C00203 UDP-N-acetyl-D-galactosamine  (cytoplasmic)
   Genes: GAL10_KLLA0F08415g
   KEGG R00418

7. R02335 C3 (UDP-N-acetyl-alpha-D-glucosamine=>UDP+Chitin) (01600), EC 2.4.1.16
   C00043 UDP-N-acetyl-alpha-D-glucosamine -> C00015 UDP + C00461 Chitin (C8H13NO5)n  (cytoplasmic)
   Genes: CHS1_KLULA_KLLA0F20966g or CHS2_KLULA_KLLA0D03542g or CHS3_KLULA_KLLA0D03498g
   KEGG R02335

8. R01206 C3 (Chitin+H2O<=>N-Acetyl-D-glucosamine) (01601), EC 3.2.1.14
   C00001 H2O + C00461 Chitin (C8H13NO5)n <-> C00140 N-Acetyl-D-glucosamine  (cytoplasmic)
   Genes: CTS1_KLULA_KLLA0C04730g or CTS2_KLULA_KLLA0E02333g
   KEGG R01206

9. R00100 C4 (NADH+2Ferricytochromeb5<=>NAD++2Ferrocytochromeb5+H+) (01603), EC 1.6.2.2
   2 C00996_Ferricytochrome b5 [mitochondrial] + C00004 NADH [cytoplasmic] <-> C00003 NAD+ [mitochondrial] + C00080 H+ [mitochondrial] + 2 C00999_Ferrocytochrome b5 [mitochondrial]
   Genes: CBR1_KLLA0F27621g or MCR1_KLLA0D04488g
   KEGG R00100